Organism: Mus musculus

Ligands in cell-cell communication lists:
1. Bmp10 (Bone morphogenetic protein 10): listed by Baccin 2020, Cain 2020, CellTalkDB, ConnectomeDB2025, Ding 2016, LIANA mouse consensus, NicheNet v1, OmniPath ligrecextra, Skelly 2018; inferred from the human pair; stimulation; Cytokine; secreted ligand; curators' verdict: not expressed; PMID 15621726, 16049014, 31127068
2. Bmp2 (Bone morphogenetic protein 2): listed by Baccin 2020, Cain 2020, CellTalkDB, ConnectomeDB2025, Ding 2016, NicheNet v1, OmniPath ligrecextra, Skelly 2018, Yuzwa 2016; stimulation; Cytokine; secreted ligand; curators' verdict: not expressed; PMID 10712517, 19735544, 19956691, 21702718, 7811286, 9748228, 9872992, 12700180, 19229295, 15064755, 18070108
3. Bmp15 (Bone morphogenetic protein 15): listed by Baccin 2020, Cain 2020, CellTalkDB, ConnectomeDB2025, NicheNet v1, OmniPath ligrecextra, Skelly 2018, Yuzwa 2016; inferred from the human pair; stimulation; Cytokine; secreted ligand; curators' verdict: not expressed; PMID 23382188, 23782946, 12419820, 22294741, 12044914, 15621726
4. Bmp4 (Bone morphogenetic protein 4): listed by Baccin 2020, Cain 2020, CellTalkDB, ConnectomeDB2025, NicheNet v1, OmniPath ligrecextra, Skelly 2018, Yuzwa 2016; stimulation; Cytokine; secreted ligand; curators' verdict: not expressed; PMID 7750489, 11282024, 7811286, 8006002, 8702914
5. Bmp7 (Bone morphogenetic protein 7): listed by Baccin 2020, Cain 2020, CellTalkDB, ConnectomeDB2025, NicheNet v1, OmniPath ligrecextra, Skelly 2018, Yuzwa 2016; inferred from the human pair; stimulation; Cytokine; ecm ligand; curators' verdict: not expressed; PMID 12364567, 8006002, 19735544, 8605097, 10631182, 15621726, 18070108
6. Gdf5 (Growth/differentiation factor 5): listed by Baccin 2020, Cain 2020, CellTalkDB, ConnectomeDB2025, NicheNet v1, OmniPath ligrecextra, Skelly 2018, Yuzwa 2016; stimulation; Cytokine; secreted ligand; curators' verdict: not expressed; PMID 10631181, 25758993, 9125848, 11282024, 15569154, 19735544, 19956691, 8702914, 19229295, 16127465, 15890363, 9525338
7. Gdf6 (Growth/differentiation factor 6): listed by Baccin 2020, Cain 2020, CellTalkDB, ConnectomeDB2025, NicheNet v1, OmniPath ligrecextra, Skelly 2018, Yuzwa 2016; inferred from the human pair; predicted; Cytokine; secreted ligand; curators' verdict: not expressed; PMID 9525338, 16049014, 21702718
8. Gdf9 (Growth/differentiation factor 9): listed by Baccin 2020, Cain 2020, CellTalkDB, LIANA mouse consensus, NicheNet v1, OmniPath ligrecextra, Skelly 2018, Yuzwa 2016; predicted; stimulation; Cytokine; secreted ligand; curators' verdict: not expressed; PMID 12419820, 12135884
9. Bmp6 (Bone morphogenetic protein 6): listed by Baccin 2020, Cain 2020, CellTalkDB, ConnectomeDB2025, NicheNet v1, OmniPath ligrecextra, Skelly 2018; inferred from the human pair; stimulation; Cytokine; secreted ligand; curators' verdict: not expressed; PMID 23433114, 10504300, 11401330
10. Bmp5 (Bone morphogenetic protein 5): listed by Cain 2020, CellTalkDB, Ding 2016, NicheNet v1, OmniPath ligrecextra, Skelly 2018; stimulation; PMID 15621726
11. Bmp3 (Bone morphogenetic protein 3): listed by Cain 2020, LIANA mouse consensus, NicheNet v1, Skelly 2018
12. Fst (Follistatin): listed by Cain 2020, LIANA mouse consensus, OmniPath ligrecextra, Skelly 2018; PMID 32196115
13. Rgma (Repulsive guidance molecule A): listed by Cain 2020, LIANA mouse consensus, OmniPath ligrecextra, Skelly 2018; PMID 32196115
14. Rgmb (Repulsive guidance molecule B): listed by Cain 2020, LIANA mouse consensus, OmniPath ligrecextra, Skelly 2018; PMID 32196115
15. Gdf7 (Growth/differentiation factor 7): listed by CellTalkDB, ConnectomeDB2025, OmniPath ligrecextra; inferred from the human pair; stimulation; PMID 16603567, 16049014, 21702718
16. Bmp8b (Bone morphogenetic protein 8B): listed by Cain 2020, CellTalkDB; PMID 15621726
17. Gdf10 (Growth/differentiation factor 10): listed by CellTalkDB, OmniPath ligrecextra; stimulation; PMID 22155034
18. Gdf11 (Growth/differentiation factor 11): listed by LIANA mouse consensus, OmniPath ligrecextra; PMID 32196115
19. Gdf2 (Growth/differentiation factor 2): listed by Ding 2016, OmniPath ligrecextra; stimulation
20. A0A0G2JEU2: listed by OmniPath ligrecextra; PMID 13678778
21. A0A8Q0P8A2: listed by OmniPath ligrecextra; stimulation; PMID 11420127
22. App (Amyloid-beta precursor protein): listed by NicheNet v1; predicted
23. Bmp1 (Bone morphogenetic protein 1): listed by LIANA mouse consensus
24. Bmp8a (Bone morphogenetic protein 8A): listed by OmniPath ligrecextra; stimulation; PMID 15621726
25. Gdf1 (Embryonic growth/differentiation factor 1): listed by OmniPath ligrecextra; stimulation
26. Gdf3 (Growth/differentiation factor 3): listed by OmniPath ligrecextra; stimulation
27. Uba52 (Ubiquitin-ribosomal protein eL40 fusion protein): listed by OmniPath ligrecextra; PMID 15761153
28. Ubg: listed by Cain 2020

Receptor: Bmpr1b
Protein name: Bone morphogenetic protein receptor type-1B